Curated chemical-gene interactions, Comparative Toxicogenomics Database
Organism: Mus musculus

Interactions in context:
- the compound inhibits the reaction [Geraniin results in increased phosphorylation of ACACA protein] (PMID 36706894)
- the compound affects the reaction [[Cadmium co-treated with TNFSF11 protein co-treated with CSF1R protein] affects the expression of ACP5 protein] (PMID 32522522)
- the compound inhibits the reaction [cyanoginosin LR results in increased expression of BECN1 protein] (PMID 33290805)
- the compound affects the reaction [[Cadmium co-treated with TNFSF11 protein co-treated with CSF1R protein] affects the phosphorylation of CAMK4 protein] (PMID 32522522)
- the compound inhibits the reaction [cyanoginosin LR results in increased phosphorylation of CAMKK2 protein] (PMID 33290805)
- the compound inhibits the reaction [Geraniin results in increased expression of CAMKK2 protein] (PMID 36706894)
- the compound inhibits the reaction [Zearalenone results in increased phosphorylation of CAMKK2 protein] (PMID 31982503)
- the compound inhibits the reaction [Geraniin results in increased expression of CEBPA protein] (PMID 36706894)
- the compound affects the reaction [[Cadmium co-treated with TNFSF11 protein co-treated with CSF1R protein] affects the expression of NFATC1 protein] (PMID 32522522)
- the compound inhibits the reaction [Geraniin results in decreased expression of FASN protein] (PMID 36706894)
- the compound inhibits the reaction [cyanoginosin LR results in increased expression of LAMP1 protein] (PMID 33290805)
- the compound inhibits the reaction [cyanoginosin LR results in decreased phosphorylation of MTOR protein] (PMID 33290805)
- the compound inhibits the reaction [Geraniin results in decreased expression of PPARG protein] (PMID 36706894)
- the compound inhibits the reaction [cyanoginosin LR results in decreased expression of SQSTM1 protein] (PMID 33290805)

Effects on cell and tissue processes:
- the compound inhibits the reaction [cyanoginosin LR results in increased autophagy], in Ovary (PMID 33290805)
- the compound inhibits the reaction [[acyl-ghrelin affects cellular calcium ion homeostasis] which results in increased abundance of Calcium], in Hypothalamus, Neurons, Intracellular Space (PMID 28877214)
- the compound inhibits the reaction [[Cadmium Chloride results in increased abundance of Cadmium] promotes the reaction [[TNFSF11 protein co-treated with CSF1R protein] results in increased osteoclast differentiation]], in Bone Marrow, Monocytes, Cells, Cultured (PMID 32522522)
- the compound inhibits the reaction [cyanoginosin LR results in increased protein lipidation], in Ovary (PMID 33290805)

Compound: STO 609 (MeSH C458525)
